Inhibition of mu-opioid receptor suppresses proliferation of hepatocellular carcinoma cells via CD147-p53-MAPK cascade signaling pathway
Inhibition of mu-opioid receptor suppresses proliferation of hepatocellular carcinoma cells via CD147-p53-MAPK cascade signaling pathway. Jia-Jia Zhang, et al. Am J Transl Res. 2021;13(5):3967-3986. PMC8205673, F9

A model chart describes the mechanism by which MOR mAb inhibits the progression of HCC cells.
